protein kinase a at the centrosome

Organism: Homo sapiens
Source: BioCarta (as imported by the Pathway Interaction Database) akapcentrosomepathway

Steps (the source gives no order; links and order are inferred where one step's product is used by another):

Reaction 1
Equation: PKN (PKN1) => PKN (PKN1) {active}
Catalysed by: ARHA (RHOA)
Leads to: step 3

Reaction 2
Equation: PKN (PKN1) => PKN (PKN1) {active}
Catalysed by: fatty acid
Leads to: step 3

Reaction 3: Complex assembly
Equation: PP2A (PPP2R5D) + AKAP350 (AKAP9) + PKN (PKN1) {active} + PPP1CA + PKC-epsilon (PRKCE) + PKAc/RII-alpha/TII-beta => PKAc/RII-alpha/RII-beta/PKN/PPP1CA/PKC-epsilon/PP2A/AKAP350
Where:
  PKAc/RII-alpha/TII-beta = complex of PKA regulatory type II alpha (PRKAR2A), PKA regulatory type II beta (PRKAR2B), PKA catalytic gamma (PRKACG), PKA non-catalytic gamma (PRKAG1), PKA catalytic beta (PRKACB)
  PKAc/RII-alpha/RII-beta/PKN/PPP1CA/PKC-epsilon/PP2A/AKAP350 = complex of PKA catalytic gamma (PRKACG), PKC-epsilon (PRKCE), PKA regulatory type II beta (PRKAR2B), PKN (PKN1) {active}, AKAP350 (AKAP9), PKA catalytic beta (PRKACB), PKA regulatory type II alpha (PRKAR2A), PP2A (PPP2R5D), PPP1CA, PKA non-catalytic gamma (PRKAG1)
Leads to: step 4

Reaction 4: Complex assembly
Equation: PKAc/RII-alpha/RII-beta/PKN/PPP1CA/PKC-epsilon/PP2A/AKAP350 => PKAc/RII-alpha + RII-beta/PKN/PPP1CA/PKC-epsilon/PP2A/AKAP350
Catalysed by: CDK1 {active}
Activators (+): the process mitosis
Where:
  PKAc/RII-alpha = complex of PKA catalytic gamma (PRKACG), PKA catalytic beta (PRKACB), PKA regulatory type II alpha (PRKAR2A), PKA non-catalytic gamma (PRKAG1)
  RII-beta/PKN/PPP1CA/PKC-epsilon/PP2A/AKAP350 = complex of PKC-epsilon (PRKCE), PKA regulatory type II beta (PRKAR2B), PKN (PKN1) {active}, AKAP350 (AKAP9), PP2A (PPP2R5D), PPP1CA

Participating genes (12): AKAP9, CDK1, PKN1, PPP1CA, PPP2R5D, PRKACB, PRKACG, PRKAG1, PRKAR2A, PRKAR2B, PRKCE, RHOA